EC 4.2.1.20: tryptophan synthase (part 2 of 2)

- Mesorhizobium japonicum (strain LMG 29417 / CECT 9101 / MAFF 303099) (Mesorhizobium loti (strain MAFF 303099)): trpA (Q98CN6), trpB (Q98CN7)
- Methanocaldococcus jannaschii (strain ATCC 43067 / DSM 2661 / JAL-1 / JCM 10045 / NBRC 100440) (Methanococcus jannaschii): trpA (Q60180), trpB (Q60179)
- Methanococcus aeolicus (strain ATCC BAA-1280 / DSM 17508 / OCM 812 / Nankai-3): trpB (A6UW25)
- Methanococcus maripaludis (strain C5 / ATCC BAA-1333): trpA (A4FXH7)
- Methanococcus maripaludis (strain C6 / ATCC BAA-1332): trpA (A9AAU6)
- Methanococcus maripaludis (strain C7 / ATCC BAA-1331): trpA (A6VFT8)
- Methanococcus maripaludis (strain DSM 14266 / JCM 13030 / NBRC 101832 / S2 / LL): trpA (Q6LYI9)
- Methanococcus vannielii (strain ATCC 35089 / DSM 1224 / JCM 13029 / OCM 148 / SB): trpA (A6UP14)
- Methanococcus voltae: trpA (P14637), trpB (P14638)
- Methanocorpusculum labreanum (strain ATCC 43576 / DSM 4855 / Z): trpB (A2STA4)
- Methanopyrus kandleri (strain AV19 / DSM 6324 / JCM 9639 / NBRC 100938): trpA (Q8TYA2), trpB (Q8TX91)
- Methanoregula boonei (strain DSM 21154 / JCM 14090 / 6A8): trpA (A7I4T3)
- Methanosarcina acetivorans (strain ATCC 35395 / DSM 2834 / JCM 12185 / C2A): trpA (Q8TLP4), trpB1 (Q8TLP3), trpB2 (Q8TL44)
- Methanosarcina barkeri (strain Fusaro / DSM 804): trpA (Q465F4)
- Methanosarcina mazei (strain ATCC BAA-159 / DSM 3647 / Goe1 / Go1 / JCM 11833 / OCM 88) (Methanosarcina frisia): trpA (Q8PT96), trpB1 (Q8PT95), trpB2 (Q8Q001)
- Methanothermobacter marburgensis (strain ATCC BAA-927 / DSM 2133 / JCM 14651 / NBRC 100331 / OCM 82 / Marburg) (Methanobacterium thermoautotrophicum): trpA (P26920), trpB2 (P26921)
- Methanothermobacter thermautotrophicus (strain ATCC 29096 / DSM 1053 / JCM 10044 / NBRC 100330 / Delta H) (Methanobacterium thermoautotrophicum): trpA (O27697), trpB1 (O27696), trpB2 (O27520)
- Methylibium petroleiphilum (strain ATCC BAA-1232 / LMG 22953 / PM1): trpA (A2SHS3), trpB (A2SHS4)
- Methylobacillus flagellatus (strain ATCC 51484 / DSM 6875 / VKM B-1610 / KT): trpB (Q1H0M1)
- Methylobacterium nodulans (strain LMG 21967 / CNCM I-2342 / ORS 2060): trpA (B8IPW1), trpB (B8I9V8)
- Methylobacterium radiotolerans (strain ATCC 27329 / DSM 1819 / JCM 2831 / NBRC 15690 / NCIMB 10815 / 0-1): trpA (B1LSQ8), trpB (B1LSI6)
- Methylobacterium sp. (strain 4-46): trpA (B0UKV2), trpB (B0UIA8)
- Methylococcus capsulatus (strain ATCC 33009 / NCIMB 11132 / Bath): trpA (Q604P4), trpB (Q604P3)
- Methylorubrum extorquens (strain CM4 / NCIMB 13688) (Methylobacterium extorquens): trpA (B7KSK7), trpB (B7L1H4)
- Methylorubrum extorquens (strain PA1) (Methylobacterium extorquens): trpA (A9VWE9)
- Methylorubrum populi (strain ATCC BAA-705 / NCIMB 13946 / BJ001) (Methylobacterium populi): trpA (B1ZLY7), trpB (B1ZG57)
- Microcystis aeruginosa (strain NIES-843 / IAM M-2473): trpA (B0JXU3)
- Mycobacterium avium (strain 104): trpA (A0QHG8)
- Mycobacterium bovis (strain ATCC BAA-935 / AF2122/97): trpA (P66981), trpB (P66985)
- Mycobacterium bovis (strain BCG / Pasteur 1173P2): trpA (A1KJ29)
- Mycobacterium bovis (strain BCG / Tokyo 172 / ATCC 35737 / TMC 1019): trpA (C1ANN5)
- Mycobacterium intracellulare: trpA (O68906), trpB (O68905)
- Mycobacterium leprae (strain Br4923): trpA (B8ZRC1)
- Mycobacterium leprae (strain TN): trpA (Q9CC53), trpB (Q9CC54)
- Mycobacterium marinum (strain ATCC BAA-535 / M): trpA (B2HQX9)
- Mycobacterium tuberculosis (strain ATCC 25177 / H37Ra): trpA (A5U2W9)
- Mycobacterium tuberculosis (strain ATCC 25618 / H37Rv): trpA (P9WFY1), trpB (P9WFX9)
- Mycobacterium tuberculosis (strain CDC 1551 / Oshkosh): trpA (P9WFY0), trpB (P9WFX8)
- Mycobacterium ulcerans (strain Agy99): trpA (A0PP30)
- Mycobacteroides abscessus (strain ATCC 19977 / DSM 44196 / CCUG 20993 / CIP 104536 / JCM 13569 / NCTC 13031 / TMC 1543 / L948) (Mycobacterium abscessus): trpA (B1MBV2)
- Mycolicibacterium paratuberculosis (strain ATCC BAA-968 / K-10) (Mycobacterium paratuberculosis): trpA (Q740P2)
- Natronomonas pharaonis (strain ATCC 35678 / DSM 2160 / CIP 103997 / JCM 8858 / NBRC 14720 / NCIMB 2260 / Gabara) (Halobacterium pharaonis): trpA (Q3IQC4)
- Neisseria gonorrhoeae: trpB (Q84GJ9)
- Neisseria gonorrhoeae (strain ATCC 700825 / FA 1090): trpA (Q5F9Y6), trpB (Q5F9W3)
- Neisseria gonorrhoeae (strain NCCP11945): trpB (B4RJV8)
- Neisseria meningitidis serogroup A / serotype 4A (strain DSM 15465 / Z2491): trpA (Q9JVE0), trpB (Q9JVC0)
- Neisseria meningitidis serogroup B (strain ATCC BAA-335 / MC58): trpA (Q9K0D4), trpB (Q9K0B5)
- Neisseria meningitidis serogroup C (strain 053442): trpB (A9M354)
- Neisseria meningitidis serogroup C / serotype 2a (strain ATCC 700532 / DSM 15464 / FAM18): trpB (A1KSW2)
- Neurospora crassa (strain ATCC 24698 / 74-OR23-1A / CBS 708.71 / DSM 1257 / FGSC 987): trp-3 (P13228)
- Nitratidesulfovibrio vulgaris (strain ATCC 29579 / DSM 644 / CCUG 34227 / NCIMB 8303 / VKM B-1760 / Hildenborough) (Desulfovibrio vulgaris): trpA (Q72EU7)
- Nitratidesulfovibrio vulgaris (strain DP4) (Desulfovibrio vulgaris): trpA (A1VGB6)
- Nitrobacter hamburgensis (strain DSM 10229 / NCIMB 13809 / X14): trpA (Q1QS34)
- Nitrobacter winogradskyi (strain ATCC 25391 / DSM 10237 / CIP 104748 / NCIMB 11846 / Nb-255): trpA (Q3SWL9)
- Nitrosococcus oceani (strain ATCC 19707 / BCRC 17464 / JCM 30415 / NCIMB 11848 / C-107): trpA (Q3JCB7)
- Nitrosomonas europaea (strain ATCC 19718 / CIP 103999 / KCTC 2705 / NBRC 14298): trpA (Q82WI1), trpB (Q82WI2)
- Nitrosomonas eutropha (strain DSM 101675 / C91 / Nm57): trpB (Q0AGX5)
- Nitrosospira multiformis (strain ATCC 25196 / NCIMB 11849 / C 71): trpA (Q2Y7R5), trpB (Q2Y7R4)
- Nocardia farcinica (strain IFM 10152): trpA (Q5YYN3)
- Nostoc sp. (strain PCC 7120 / SAG 25.82 / UTEX 2576): trpB1 (Q8YZP7), trpB2 (Q8YQM6)
- Novosphingobium aromaticivorans (strain ATCC 700278 / DSM 12444 / CCUG 56034 / CIP 105152 / NBRC 16084 / F199): trpA (Q2G8S8), trpB (Q2G8S7)
- Oceanobacillus iheyensis (strain DSM 14371 / CIP 107618 / JCM 11309 / KCTC 3954 / HTE831): trpA (Q8ESU5), trpB (Q8ESU4)
- Opitutus terrae (strain DSM 11246 / JCM 15787 / PB90-1): trpA (B1ZT49)
- Parabacteroides distasonis (strain ATCC 8503 / DSM 20701 / CIP 104284 / JCM 5825 / NCTC 11152): trpA (A6L9J8), trpB (A6L9K4)
- Paraburkholderia phymatum (strain DSM 17167 / CIP 108236 / LMG 21445 / STM815) (Burkholderia phymatum): trpA (B2JQF0)
- Paraburkholderia phytofirmans (strain DSM 17436 / LMG 22146 / PsJN) (Burkholderia phytofirmans): trpA (B2T9N0)
- Paracidovorax citrulli (strain AAC00-1) (Acidovorax citrulli): trpB (A1TLG8)
- Paracoccus denitrificans (strain Pd 1222): trpA (A1AYV3), trpB (A1B8L3)
- Paramagnetospirillum magneticum (strain ATCC 700264 / AMB-1) (Magnetospirillum magneticum): trpA (Q2W010)
- Parasynechococcus marenigrum (strain WH8102): trpA (Q7TTU8), trpB (Q7TTS6)
- Parvibaculum lavamentivorans (strain DS-1 / DSM 13023 / NCIMB 13966): trpB (A7HPD3)
- Pasteurella multocida (strain Pm70): trpA (P57854), trpB (P54203)
- Pectobacterium atrosepticum (strain SCRI 1043 / ATCC BAA-672) (Erwinia carotovora subsp. atroseptica): trpA (Q6D4T9), trpB (Q6D4U0)
- Pectobacterium carotovorum subsp. carotovorum (strain PC1): trpA (C6DGZ4), trpB (C6DGZ5)
- Pelagibacter ubique (strain HTCC1062): trpA (Q4FND0)
- Pelobacter propionicus (strain DSM 2379 / NBRC 103807 / OttBd1): trpA (A1AN65)
- Pelodictyon phaeoclathratiforme (strain DSM 5477 / BU-1): trpA (B4SEN7)
- Petrotoga mobilis (strain DSM 10674 / SJ95): trpA (A9BHQ2)
- Phenylobacterium zucineum (strain HLK1): trpA (B4RCL1), trpB (B4RCL0)
- Phocaeicola vulgatus (strain ATCC 8482 / DSM 1447 / JCM 5826 / CCUG 4940 / NBRC 14291 / NCTC 11154) (Bacteroides vulgatus): trpA (A6L7N1), trpB (A6L7M5)
- Photobacterium profundum (strain SS9): trpA (Q6LPA3), trpB (Q6LPA4)
- Photorhabdus laumondii subsp. laumondii (strain DSM 15139 / CIP 105565 / TT01) (Photorhabdus luminescens subsp. laumondii): trpA (Q7N485), trpB (Q7N486)
- Picosynechococcus sp. (strain ATCC 27264 / PCC 7002 / PR-6) (Agmenellum quadruplicatum): trpA (Q8KX32)
- Picrophilus torridus (strain ATCC 700027 / DSM 9790 / JCM 10055 / NBRC 100828 / KAW 2/3): trpB (Q6L271)
- Polaromonas naphthalenivorans (strain CJ2): trpA (A1VRR8), trpB (A1VRR7)
- Polaromonas sp. (strain JS666 / ATCC BAA-500): trpA (Q126M0), trpB (Q126M1)
- Polynucleobacter asymbioticus (strain DSM 18221 / CIP 109841 / QLW-P1DMWA-1) (Polynucleobacter necessarius subsp. asymbioticus): trpA (A4SWX7)
- Polynucleobacter necessarius subsp. necessarius (strain STIR1): trpA (B1XV46)
- Porphyra purpurea (Red seaweed) (Ulva purpurea): trpA (P51382)
- Prochlorococcus marinus (strain AS9601): trpB (A2BNV9)
- Prochlorococcus marinus (strain MIT 9211): trpB (A9BD24)
- Prochlorococcus marinus (strain MIT 9215): trpB (A8G2H0)
- Prochlorococcus marinus (strain MIT 9301): trpB (A3PAN2)
- Prochlorococcus marinus (strain MIT 9312): trpB (Q31D17)
- Prochlorococcus marinus (strain MIT 9313): trpA (Q7TV26), trpB (Q7TUL2)
- Prochlorococcus marinus (strain MIT 9515): trpB (A2BUE1)
- Prochlorococcus marinus (strain NATL1A): trpA (A2C129), trpB (A2BZZ2)
- Prochlorococcus marinus (strain NATL2A): trpA (Q46LX8), trpB (Q46HK9)
- Prochlorococcus marinus (strain SARG / CCMP1375 / SS120): trpA (Q7VD15), trpB (Q7VE26)
- Prochlorococcus marinus subsp. pastoris (strain CCMP1986 / NIES-2087 / MED4): trpA (Q7TUC8), trpB (Q7TUH0)
- Prosthecochloris aestuarii (strain DSM 271 / SK 413): trpA (B4S6H5)
- Proteus mirabilis (strain HI4320): trpA (B4EWH8), trpB (B4EWH7)
- Pseudoalteromonas atlantica (strain T6c / ATCC BAA-1087): trpB (Q15RZ5)
- Pseudomonas aeruginosa (strain ATCC 15692 / DSM 22644 / CIP 104116 / JCM 14847 / LMG 12228 / 1C / PRS 101 / PAO1): trpA (P07344), trpB (P07345)
- Pseudomonas aeruginosa (strain LESB58): trpA (B7V0S0)
- Pseudomonas aeruginosa (strain UCBPP-PA14): trpA (Q02V45)
- Pseudomonas entomophila (strain DSM 28517 / CCUG 61470 / CECT 7985 / L48): trpA (Q1IH21), trpB (Q1IH20)
- Pseudomonas fluorescens (strain ATCC BAA-477 / NRRL B-23932 / Pf-5): trpA (Q4KKP5), trpB (Q4KKP4)
- Pseudomonas fluorescens (strain Pf0-1): trpA (Q3KK58), trpB (Q3KK59)
- Pseudomonas fluorescens (strain SBW25): trpA (C3K568)
- Pseudomonas paraeruginosa (strain DSM 24068 / PA7) (Pseudomonas aeruginosa (strain PA7)): trpA (A6UX98)
- Pseudomonas putida (Arthrobacter siderocapsulatus): trpA (P11081), trpB (P11080)
- Pseudomonas putida (strain ATCC 47054 / DSM 6125 / CFBP 8728 / NCIMB 11950 / KT2440): trpA (Q88RP7), trpB (Q88RP6)
- Pseudomonas putida (strain ATCC 700007 / DSM 6899 / JCM 31910 / BCRC 17059 / LMG 24140 / F1): trpA (A5VWL2), trpB (A5VWL3)
- Pseudomonas putida (strain GB-1): trpA (B0KFW2), trpB (B0KFW3)
- Pseudomonas putida (strain W619): trpA (B1J4B0), trpB (B1J4B1)
- Pseudomonas savastanoi pv. phaseolicola (Pseudomonas syringae pv. phaseolicola): trpB (Q849P2)
- Pseudomonas savastanoi pv. phaseolicola (strain 1448A / Race 6) (Pseudomonas syringae pv. phaseolicola (strain 1448A / Race 6)): trpA (Q48QG7), trpB (Q48QG6)
- Pseudomonas syringae pv. syringae: trpA (P34816), trpB (P34817)
- Pseudomonas syringae pv. syringae (strain B728a): trpA (Q500R5), trpB (Q500R4)
- Pseudomonas syringae pv. tomato (strain ATCC BAA-871 / DC3000): trpA (Q88B60), trpB (Q88B61)
- Pseudothermotoga lettingae (strain ATCC BAA-301 / DSM 14385 / NBRC 107922 / TMO) (Thermotoga lettingae): trpB (A8F8F7)
- Psychrobacter arcticus (strain DSM 17307 / VKM B-2377 / 273-4): trpA (Q4FUL2)
- Psychrobacter cryohalolentis (strain ATCC BAA-1226 / DSM 17306 / VKM B-2378 / K5): trpA (Q1QDK2)
- Psychrobacter sp. (strain PRwf-1): trpA (A5WDG7)
- Psychromonas ingrahamii (strain DSM 17664 / CCUG 51855 / 37): trpB (A1STT0)
- Pyrobaculum aerophilum (strain ATCC 51768 / DSM 7523 / JCM 9630 / CIP 104966 / NBRC 100827 / IM2): trpB (Q8ZV44)
- Pyrobaculum arsenaticum (strain DSM 13514 / JCM 11321 / PZ6): trpB (A4WKQ9)
- Pyrobaculum islandicum (strain DSM 4184 / JCM 9189 / GEO3): trpB (A1RVT1)
- Pyrococcus abyssi (strain GE5 / Orsay): trpA (Q9V1G9), trpB1 (Q9V1G8), trpB2 (Q9V150)
- Pyrococcus furiosus (strain ATCC 43587 / DSM 3638 / JCM 8422 / Vc1): trpA (Q8U094), trpB1 (Q8U093), trpB2 (Q8U0J5)
- Pyrococcus horikoshii (strain ATCC 700860 / DSM 12428 / JCM 9974 / NBRC 100139 / OT-3): trpB (O59265)
- Pyropia yezoensis (Susabi-nori) (Porphyra yezoensis): trpA (Q1XDA5)
- Ralstonia nicotianae (strain ATCC BAA-1114 / GMI1000) (Ralstonia solanacearum): trpA (Q8XXY2), trpB (Q8XXY0)
- Ralstonia pickettii (strain 12J): trpA (B2U6Y7)
- Rhizobium etli (strain ATCC 51251 / DSM 11541 / JCM 21823 / NBRC 15573 / CFN 42): trpA (Q2KE81), trpB (Q2KE82)
- Rhizobium etli (strain CIAT 652): trpA (B3PVV3), trpB (B3PVV2)
- Rhizobium johnstonii (strain DSM 114642 / LMG 32736 / 3841) (Rhizobium leguminosarum bv. viciae): trpA (Q1MND5), trpB (Q1MND6)
- Rhizobium leguminosarum bv. trifolii (strain WSM2304): trpA (B5ZV71), trpB (B5ZV70)
- Rhizobium meliloti (strain 1021) (Ensifer meliloti) (Sinorhizobium meliloti): trpA (Q92TC8), trpB (Q92TC9)
- Rhizobium rhizogenes (strain K84 / ATCC BAA-868) (Agrobacterium radiobacter): trpA (B9JG44), trpB (B9JG43)
- Rhizorhabdus wittichii (strain DSM 6014 / CCUG 31198 / JCM 15750 / NBRC 105917 / EY 4224 / RW1) (Sphingomonas wittichii): trpA (A5V9W7)
- Rhodopirellula baltica (strain DSM 10527 / NCIMB 13988 / SH1): trpA (Q7URN0), trpB (Q7UKG9)
- Rhodopseudomonas palustris (strain ATCC BAA-98 / CGA009): trpA (Q6NDN5), trpB (Q6NDN6)
- Rhodopseudomonas palustris (strain BisA53): trpA (Q07UH0), trpB (Q07UH1)
- Rhodopseudomonas palustris (strain BisB18): trpB (Q21CB9)
- Rhodopseudomonas palustris (strain BisB5): trpA (Q13EQ1), trpB (Q13EQ2)
- Rhodopseudomonas palustris (strain HaA2): trpA (Q2J2G5), trpB (Q2J2G4)
- Rhodopseudomonas palustris (strain TIE-1): trpA (B3Q606), trpB (B3Q605)
- Rippkaea orientalis (strain PCC 8801 / RF-1) (Cyanothece sp. (strain PCC 8801)): trpA (B7JUK2)
- Roseiflexus castenholzii (strain DSM 13941 / HLO8): trpA (A7NKL7)
- Roseiflexus sp. (strain RS-1): trpA (A5UXG2)
- Roseobacter denitrificans (strain ATCC 33942 / OCh 114) (Erythrobacter sp. (strain OCh 114)) (Roseobacter denitrificans): trpA (Q161I8), trpB (Q161H9)
- Ruegeria pomeroyi (strain ATCC 700808 / DSM 15171 / DSS-3) (Silicibacter pomeroyi): trpA (Q5LV87), trpB (Q5LV94)
- Ruegeria sp. (strain TM1040) (Silicibacter sp.): trpB (Q1GK77)
- Ruthia magnifica subsp. Calyptogena magnifica: trpA (A1AXS3), trpB (A1AXS9)
- Saccharolobus solfataricus (strain ATCC 35092 / DSM 1617 / JCM 11322 / P2) (Sulfolobus solfataricus): trpA (P50382), trpB1 (P50383), trpB2 (Q97TX6)
- Saccharomyces cerevisiae (strain ATCC 204508 / S288c) (Baker's yeast): TRP5 (P00931)
- Salinibacter ruber (strain DSM 13855 / M31): trpA (Q2S1Z2)
- Salinispora arenicola (strain CNS-205): trpA (A8LX37)
- Salinispora tropica (strain ATCC BAA-916 / DSM 44818 / JCM 13857 / NBRC 105044 / CNB-440): trpA (A4X9N0)
- Salmonella agona (strain SL483): trpA (B5F4M3), trpB (B5F4M4)
- Salmonella arizonae (strain ATCC BAA-731 / CDC346-86 / RSK2980): trpA (A9MPY6), trpB (A9MPY7)
- Salmonella choleraesuis (strain SC-B67): trpA (Q57NT2), trpB (Q57NT3)
- Salmonella dublin (strain CT_02021853): trpA (B5FU65), trpB (B5FU66)
- Salmonella enteritidis PT4 (strain P125109): trpA (B5R3P3), trpB (B5R3P4)
- Salmonella gallinarum (strain 287/91 / NCTC 13346): trpA (B5R6M4), trpB (B5R6M5)
- Salmonella heidelberg (strain SL476): trpA (B4TJK9), trpB (B4TJK8)
- Salmonella newport (strain SL254): trpA (B4T6X2), trpB (B4T6X1)
- Salmonella paratyphi A (strain AKU_12601): trpA (B5BIC0), trpB (B5BIC1)
- Salmonella paratyphi A (strain ATCC 9150 / SARB42): trpA (Q5PNM0), trpB (Q5PD17)
- Salmonella paratyphi B (strain ATCC BAA-1250 / SPB7): trpA (A9MWR3), trpB (A9MWR4)
- Salmonella paratyphi C (strain RKS4594): trpA (C0Q3N3), trpB (C0Q3N4)
- Salmonella schwarzengrund (strain CVM19633): trpA (B4TX39), trpB (B4TX38)
- Salmonella typhi: trpA (Q8Z7E0), trpB (P0A2K2)
- Salmonella typhimurium (strain LT2 / SGSC1412 / ATCC 700720): trpA (P00929), trpB (P0A2K1)
- Schizosaccharomyces pombe (strain 972 / ATCC 24843) (Fission yeast): trp2 (O13831)
- Serratia proteamaculans (strain 568): trpA (A8GF83), trpB (A8GF82)
- Shewanella amazonensis (strain ATCC BAA-1098 / SB2B): trpA (A1S7I3), trpB (A1S7I2)
- Shewanella baltica (strain OS155 / ATCC BAA-1091): trpA (A3D631), trpB (A3D630)
- Shewanella baltica (strain OS185): trpA (A6WPX2), trpB (A6WPX1)
- Shewanella baltica (strain OS195): trpA (A9KTR8), trpB (A9KTR7)
- Shewanella denitrificans (strain OS217 / ATCC BAA-1090 / DSM 15013): trpB (Q12LE2)
- Shewanella frigidimarina (strain NCIMB 400): trpB (Q084N8)
- Shewanella halifaxensis (strain HAW-EB4): trpB (B0TP63)
- Shewanella loihica (strain ATCC BAA-1088 / PV-4): trpB (A3QF73)
- Shewanella oneidensis (strain ATCC 700550 / JCM 31522 / CIP 106686 / LMG 19005 / NCIMB 14063 / MR-1): trpA (Q8ECU9), trpB (Q8ECV0)
- Shewanella pealeana (strain ATCC 700345 / ANG-SQ1): trpB (A8H2X4)
- Shewanella piezotolerans (strain WP3 / JCM 13877): trpB (B8CLM6)
- Shewanella putrefaciens (strain CN-32 / ATCC BAA-453): trpB (A4Y845)
- Shewanella sp. (strain ANA-3): trpB (A0KVD1)
- Shewanella sp. (strain MR-4): trpB (Q0HK81)
- Shewanella sp. (strain MR-7): trpB (Q0HWI3)
- Shewanella sp. (strain W3-18-1): trpB (A1RIE3)
- Shewanella woodyi (strain ATCC 51908 / MS32): trpB (B1KK02)
- Shigella boydii serotype 18 (strain CDC 3083-94 / BS512): trpA (B2U0F1), trpB (B2U0F2)
- Shigella boydii serotype 4 (strain Sb227): trpA (Q31ZV3), trpB (Q31ZV4)
- Shigella dysenteriae serotype 1 (strain Sd197): trpA (Q32GT0), trpB (Q32GS9)
- Shigella flexneri: trpA (P0A878), trpB (P0A880)
- Shigella flexneri serotype 5b (strain 8401): trpA (Q0T5D6), trpB (Q0T5D5)
- Shigella sonnei (strain Ss046): trpA (Q3Z108), trpB (Q3Z109)
- Shouchella clausii (strain KSM-K16) (Alkalihalobacillus clausii): trpA (Q5WGS0), trpB (Q5WGS1)
- Sinorhizobium fredii (strain NBRC 101917 / NGR234): trpA (C3MBA0), trpB (C3MB99)
- Sinorhizobium medicae (strain WSM419) (Ensifer medicae): trpA (A6UEI2), trpB (A6UEI1)
- Sodalis glossinidius (strain morsitans): trpA (Q2NT53), trpB (Q2NT52)
- Solibacter usitatus (strain Ellin6076): trpA (Q01NI9)
- Solidesulfovibrio magneticus (strain ATCC 700980 / DSM 13731 / RS-1) (Desulfovibrio magneticus): trpA (C4XI54)
- Staphylococcus aureus (strain COL): trpA (Q5HG46), trpB (Q5HG47)
- Staphylococcus aureus (strain JH1): trpA (A6U1J5), trpB (A6U1J4)
- Staphylococcus aureus (strain JH9): trpA (A5ISQ5), trpB (A5ISQ4)
- Staphylococcus aureus (strain MRSA252): trpA (Q6GH32), trpB (Q6GH33)
- Staphylococcus aureus (strain MSSA476): trpA (Q6G9I6), trpB (Q6G9I7)
- Staphylococcus aureus (strain MW2): trpA (Q8NWU1), trpB (Q8NWU2)
- Staphylococcus aureus (strain Mu3 / ATCC 700698): trpA (A7X240), trpB (A7X238)
- Staphylococcus aureus (strain Mu50 / ATCC 700699): trpA (P66982), trpB (P66986)
- Staphylococcus aureus (strain N315): trpA (P66983), trpB (P66987)
- Staphylococcus aureus (strain NCTC 8325 / PS 47): trpA (Q2FYR3), trpB (Q2FYR4)
- Staphylococcus aureus (strain Newman): trpA (A6QGS5), trpB (A6QGS4)
- Staphylococcus aureus (strain USA300 / TCH1516): trpA (A8Z245), trpB (A8Z244)
- Staphylococcus aureus (strain USA300): trpA (Q2FH63), trpB (Q2FH64)
- Staphylococcus aureus (strain bovine RF122 / ET3-1): trpA (Q2YXZ6), trpB (Q2YXX2)
- Staphylococcus carnosus (strain TM300): trpA (B9DP27)
- Staphylococcus epidermidis (strain ATCC 12228 / FDA PCI 1200): trpA (Q8CPB0), trpB (Q8CPB1)
- Staphylococcus epidermidis (strain ATCC 35984 / DSM 28319 / BCRC 17069 / CCUG 31568 / BM 3577 / RP62A): trpA (Q5HPG9), trpB (Q5HPH0)
- Staphylococcus haemolyticus (strain JCSC1435): trpA (Q4L680)
- Staphylococcus saprophyticus subsp. saprophyticus (strain ATCC 15305 / DSM 20229 / NCIMB 8711 / NCTC 7292 / S-41): trpA (Q49XH9), trpB (Q49XH8)
- Stenotrophomonas maltophilia (strain K279a): trpB (B2FNZ1)
- Stenotrophomonas maltophilia (strain R551-3): trpB (B4SQU8)
- Streptococcus gordonii (strain Challis / ATCC 35105 / BCRC 15272 / CH1 / DL1 / V288): trpA (A8AW06)
- Streptococcus mutans serotype c (strain ATCC 700610 / UA159): trpA (Q8DVF2), trpB (Q8DVF3)
- Streptococcus pneumoniae (strain 70585): trpA (C1C965), trpB (C1C966)
- Streptococcus pneumoniae (strain ATCC 700669 / Spain 23F-1): trpA (B8ZN58), trpB (B8ZN59)
- Streptococcus pneumoniae (strain ATCC BAA-255 / R6): trpA (Q8DNM9), trpB (Q8DNM8)
- Streptococcus pneumoniae (strain CGSP14): trpB (B2ISS1)
- Streptococcus pneumoniae (strain Hungary19A-6): trpA (B1I7S6), trpB (B1I7S7)
- Streptococcus pneumoniae (strain JJA): trpA (C1CG41), trpB (C1CG42)
- Streptococcus pneumoniae (strain P1031): trpA (C1CMD2), trpB (C1CMD3)
- Streptococcus pneumoniae (strain Taiwan19F-14): trpA (C1CT50), trpB (C1CT51)
- Streptococcus pneumoniae serotype 19F (strain G54): trpA (B5E7M2), trpB (B5E7M3)
- Streptococcus pneumoniae serotype 2 (strain D39 / NCTC 7466): trpA (Q04IZ0), trpB (Q04IY9)
- Streptococcus pneumoniae serotype 4 (strain ATCC BAA-334 / TIGR4): trpA (Q97P33), trpB (Q97P32)
- Streptococcus sanguinis (strain SK36): trpA (A3CLM2)
- Streptococcus thermophilus (strain ATCC BAA-250 / LMG 18311): trpA (Q5M351), trpB (Q5M350)
- Streptococcus thermophilus (strain ATCC BAA-491 / LMD-9): trpA (Q03JC2), trpB (Q03JC1)
- Streptococcus thermophilus (strain CNRZ 1066): trpA (Q5LYI8), trpB (Q5LYI7)
- Streptomyces avermitilis (strain ATCC 31267 / DSM 46492 / JCM 5070 / NBRC 14893 / NCIMB 12804 / NRRL 8165 / MA-4680): trpA (Q82A81), trpB (Q82A82)
- Streptomyces coelicolor (strain ATCC BAA-471 / A3(2) / M145): trpA (O68816), trpB (O05625)
- Streptomyces griseus subsp. griseus (strain JCM 4626 / CBS 651.72 / NBRC 13350 / KCC S-0626 / ISP 5235): trpB (B1W0P0)
- Stutzerimonas stutzeri (strain A1501) (Pseudomonas stutzeri): trpA (A4VNJ1)
- Sulfolobus acidocaldarius (strain ATCC 33909 / DSM 639 / JCM 8929 / NBRC 15157 / NCIMB 11770): trpA (Q4J8X8)
- Sulfurihydrogenibium sp. (strain YO3AOP1): trpB (B2V8W5)
- Sulfurisphaera tokodaii (strain DSM 16993 / JCM 10545 / NBRC 100140 / 7) (Sulfolobus tokodaii): trpA (Q971Z6), trpB1 (Q971Z5), trpB2 (Q970N1)
- Symbiobacterium thermophilum (strain DSM 24528 / JCM 14929 / IAM 14863 / T): trpA (Q67PJ3)
- Synechococcus elongatus (strain ATCC 33912 / PCC 7942 / FACHB-805) (Anacystis nidulans R2): trpA (Q31R76)
- Synechococcus sp. (strain ATCC 27144 / PCC 6301 / SAUG 1402/1) (Anacystis nidulans): trpA (Q5N324)
- Synechococcus sp. (strain CC9311): trpB (Q0I6V1)
- Synechococcus sp. (strain CC9605): trpB (Q3AGY2)
- Synechococcus sp. (strain CC9902): trpA (Q3AYG5), trpB (Q3AW11)
- Synechococcus sp. (strain JA-2-3B'a(2-13)) (Cyanobacteria bacterium Yellowstone B-Prime): trpB (Q2JLD7)
- Synechococcus sp. (strain WH7803): trpB (A5GP60)
- Synechocystis sp. (strain ATCC 27184 / PCC 6803 / Kazusa): trpA (P77960), trpB (Q59992)
- Syntrophobacter fumaroxidans (strain DSM 10017 / MPOB): trpA (A0LJ55)
- Syntrophomonas wolfei subsp. wolfei (strain DSM 2245B / Goettingen): trpA (Q0B002)
- Syntrophotalea carbinolica (strain DSM 2380 / NBRC 103641 / GraBd1) (Pelobacter carbinolicus): trpA (Q3A2C7)
- Syntrophus aciditrophicus (strain SB): trpA (Q2LUE0)
- Thermoanaerobacter pseudethanolicus (strain ATCC 33223 / 39E) (Clostridium thermohydrosulfuricum): trpA (B0K8T7), trpB (B0K8T6)
- Thermoanaerobacter sp. (strain X514): trpA (B0K2T8), trpB (B0K2T9)
- Thermobifida fusca (strain YX): trpA (Q47QR3)
- Thermococcus gammatolerans (strain DSM 15229 / JCM 11827 / EJ3): trpB (C5A1P4)
- Thermococcus kodakarensis (strain ATCC BAA-918 / JCM 12380 / KOD1) (Pyrococcus kodakaraensis (strain KOD1)): trpA (Q9YGA9), trpB1 (Q9YGB0), trpB2 (Q5JDJ1)
- Thermococcus onnurineus (strain NA1): trpB (B6YSU5)
- Thermoplasma acidophilum (strain ATCC 25905 / DSM 1728 / JCM 9062 / NBRC 15155 / AMRC-C165): trpB (Q9HKD2)
- Thermoplasma volcanium (strain ATCC 51530 / DSM 4299 / JCM 9571 / NBRC 15438 / GSS1): trpB (Q97A51)
- Thermosipho africanus (strain TCF52B): trpB (B7IHA8)
- Thermosynechococcus vestitus (strain NIES-2133 / IAM M-273 / BP-1): trpA (Q8DLN9), trpB (Q8DG49)
- Thermotoga maritima (strain ATCC 43589 / DSM 3109 / JCM 10099 / NBRC 100826 / MSB8): trpA (P50908), trpB1 (P50909), trpB2 (Q9WZ09)
- Thermotoga neapolitana (strain ATCC 49049 / DSM 4359 / NBRC 107923 / NS-E): trpA (B9K6Z6)
- Thermotoga petrophila (strain ATCC BAA-488 / DSM 13995 / JCM 10881 / RKU-1): trpA (A5IKT4)
- Thermotoga sp. (strain RQ2): trpA (B1LA15)
- Thermus thermophilus (strain ATCC 27634 / DSM 579 / HB8): trpA (Q5SJC0), trpB (Q5SJB9)
- Thermus thermophilus (strain ATCC BAA-163 / DSM 7039 / HB27): trpA (P16608), trpB (P16609)
- Thioalkalivibrio sulfidiphilus (strain HL-EbGR7): trpA (B8GQE5)
- Thiobacillus denitrificans (strain ATCC 25259 / T1): trpA (Q3SHM0), trpB (Q3SHL9)
- Tolumonas auensis (strain DSM 9187 / NBRC 110442 / TA 4): trpA (C4LC88), trpB (C4LC89)
- Trichodesmium erythraeum (strain IMS101): trpA (Q10W95), trpB (Q118P8)
- Trichormus variabilis (strain ATCC 29413 / PCC 7937) (Anabaena variabilis): trpA (Q3MBD2), trpB (Q3MBV3)
- Verminephrobacter eiseniae (strain EF01-2): trpA (A1WSF0), trpB (A1WSF1)
- Vesicomyosocius okutanii subsp. Calyptogena okutanii (strain HA): trpA (A5CVK4), trpB (A5CVH4)
- Vibrio atlanticus (strain LGP32) (Vibrio splendidus (strain Mel32)): trpA (B7VGU8), trpB (B7VGU7)
- Vibrio campbellii (strain ATCC BAA-1116): trpB (A7MRY0)
- Vibrio cholerae serotype O1 (strain ATCC 39315 / El Tor Inaba N16961): trpA (Q9KST7), trpB (Q9KST6)
- Vibrio cholerae serotype O1 (strain ATCC 39541 / Classical Ogawa 395 / O395): trpA (A5F207), trpB (A5F208)
- Vibrio cholerae serotype O1 (strain M66-2): trpA (C3LLL5), trpB (C3LLL6)
- Vibrio metschnikovii: trpA (Q9RCE7), trpB (Q9RCE8)
- Vibrio parahaemolyticus serotype O3:K6 (strain RIMD 2210633): trpA (P22095), trpB1 (P22097), trpB2 (Q87IM1)
- Vibrio vulnificus (strain CMCP6): trpA (Q8D8B1), trpB (Q8D8B2)
- Vibrio vulnificus (strain YJ016): trpA (Q7MM57), trpB (Q7MM56)
- Wolinella succinogenes (strain ATCC 29543 / DSM 1740 / CCUG 13145 / JCM 31913 / LMG 7466 / NCTC 11488 / FDC 602W) (Vibrio succinogenes): trpA (Q7M877), trpB1 (Q7M9S1), trpB2 (Q7M8W7)
- Xanthomonas campestris pv. campestris (strain 8004): trpA (Q4UWD0), trpB (Q4UWD2)
- Xanthomonas campestris pv. campestris (strain ATCC 33913 / DSM 3586 / NCPPB 528 / LMG 568 / P 25): trpA (Q8P7S0), trpB (Q8P7R8)
- Xanthomonas campestris pv. campestris (strain B100): trpA (B0RR86), trpB (B0RR84)
- Xanthomonas citri pv. citri (strain 306): trpA (Q8PJ29), trpB (Q8PJ28)
- Xanthomonas euvesicatoria pv. vesicatoria (strain 85-10) (Xanthomonas campestris pv. vesicatoria): trpA (Q3BRL7), trpB (Q3BRL3)
- Xanthomonas oryzae pv. oryzae (strain KACC10331 / KXO85): trpA (Q5GXR6)
- Xanthomonas oryzae pv. oryzae (strain MAFF 311018): trpA (Q2P0U3), trpB (Q2P0U2)
- Xanthomonas oryzae pv. oryzae (strain PXO99A): trpA (B2SVN5), trpB (B2SVN7)
- Xylella fastidiosa (strain 9a5c): trpA (Q9PDK3), trpB (Q9PDK4)
- Xylella fastidiosa (strain M12): trpA (B0U6K7), trpB (B0U6K6)
- Xylella fastidiosa (strain M23): trpA (B2I9J3), trpB (B2I9J2)
- Xylella fastidiosa (strain Temecula1 / ATCC 700964): trpA (Q87DR8), trpB (Q87DR9)
- Yersinia enterocolitica serotype O:8 / biotype 1B (strain NCTC 13174 / 8081): trpA (A1JPY2), trpB (A1JPX6)
- Yersinia pestis: trpA (Q8ZEH0), trpB (Q8ZEG9)
- Yersinia pestis (strain Pestoides F): trpA (A4TJ68), trpB (A4TJ67)
- Yersinia pestis bv. Antiqua (strain Angola): trpA (A9R995)
- Yersinia pestis bv. Antiqua (strain Antiqua): trpA (Q1C7P3), trpB (Q1C7P2)
- Yersinia pestis bv. Antiqua (strain Nepal516): trpA (Q1CJ29), trpB (Q1CJ28)
- Yersinia pseudotuberculosis serotype I (strain IP32953): trpA (Q66AK5), trpB (Q66AK4)
- Yersinia pseudotuberculosis serotype IB (strain PB1/+): trpA (B2K3W1), trpB (B2K3W2)
- Yersinia pseudotuberculosis serotype O:1b (strain IP 31758): trpA (A7FI34), trpB (A7FI33)
- Yersinia pseudotuberculosis serotype O:3 (strain YPIII): trpA (B1JKS3), trpB (B1JKS2)
- Zea mays (Maize): BX1 (P42390), TSB1 (P43283), TSB2 (P43284)
- Zymomonas mobilis subsp. mobilis (strain ATCC 31821 / ZM4 / CP4): trpA (Q5NPZ7)
